Regulon: CsoR regulon
Species: Corynebacterium efficiens YS-314
Database: RegPrecise 3
Biological process: Copper resistance
Effector: Copper ion, (Cu+)
Regulator family: CsoR
Regulator locus tag: CE0406
Regulog: CsoR - Corynebacteriaceae
Regulator type: Transcription factor
Regulation mode: repressor
Size: 2 genes in 1 operons
Method: comparative genomics reconstruction; positions are relative to the first gene's start codon

Regulated operons:
- copA-csoR. Site: ATACCCCCCAGGGGTAT at -65 (score 6.5). Genes: copA (CE0407): Copper-translocating P-type ATPase (EC 3.6.3.4); csoR (CE0406): Copper resistance transcriptional regulator CsoR, CsoR family.
